Pathway: D-glycero-D-manno-heptose 7-phosphate biosynthesis
Organism: Coxiella burnetii (strain Dugway 5J108-111)

Class: Carbohydrate biosynthesis

Sub-pathway: D-glycero-alpha-D-manno-heptose 7-phosphate and D-glycero-beta-D-manno-heptose 7-phosphate from sedoheptulose 7-phosphate
Step 1 of 1: Phosphoheptose isomerase, gene gmhA (CBUD_0258), UniProt A9KBY6, EC 5.3.1.28
  2 D-sedoheptulose 7-phosphate = D-glycero-alpha-D-manno-heptose 7-phosphate + D-glycero-beta-D-manno-heptose 7-phosphate [RHEA:27489]
  Cofactors: Zn(2+)
  Location: Cytoplasm
  Function: Catalyzes the isomerization of sedoheptulose 7-phosphate in D-glycero-D-manno-heptose 7-phosphate.
  Evidence for the pathway: by sequence model
